UTP and CTP de novo biosynthesis

3 reactions in ModelSEED biochemistry, ordered through shared intermediates.

1. ATP:UDP phosphotransferase (rxn00117): ATP + UDP <=> ADP + UTP. EC 2.7.4.6; dG'0 -0.0 +/- 0.1 kcal/mol (openTECR)
2. UTP:L-glutamine amido-ligase (ADP-forming) (rxn00412): H2O + ATP + L-Glutamine + UTP <=> ADP + Phosphate + L-Glutamate + CTP + 2 H+. EC 6.3.4.2; dG'0 -5.6 +/- 0.7 kcal/mol (eQuilibrator)
3. ATP:UMP phosphotransferase (rxn00119): ATP + UMP <=> ADP + UDP. EC 2.7.4.14, 2.7.4.22, 2.7.4.4; dG'0 -0.5 +/- 1.5 kcal/mol (dGPredictor)

Classes: Pyrimidine Ribonucleotide De Novo Biosynthesis; Pyrimidine Deoxyribonucleotide De Novo Biosynthesis; Pyrimidine Nucleotide De Novo Biosynthesis; Pyrimidine Nucleotide Salvage; 2'-Deoxyribonucleotide Biosynthesis; Pyrimidine Nucleotide Biosynthesis; Nucleoside and Nucleotide Biosynthesis

Contained in: superpathway of pyrimidine nucleobases salvage; superpathway of pyrimidine ribonucleosides salvage; superpathway of pyrimidine ribonucleotides de novo biosynthesis; superpathway of pyrimidine deoxyribonucleotides de novo biosynthesis; superpathway of histidine, purine, and pyrimidine biosynthesis